THRB: pathway-derived functional interactions
Reactome functional interaction network. Organism: Homo sapiens.

THRB is acted on by [catalysis] PIAS1.
THRB is acted on by [expression control] USF2.
THRB is functionally linked, without direction, to [same complex, shared input] MED1, NCOA1, NCOR1, NCOR2.
THRB is functionally linked, without direction, to [same complex] RARA, RARB, RARG.
THRB is functionally linked, without direction, to [shared input] SUMO1, SUMO3, UBE2I.